Diaph3 mouse PMID:18458159
Organism: Mus musculus
Type: Gene Ontology causal activity model

Activities:
1. activity of Diaph3 [direct assay: PMID 18458159]
   is causally upstream of or within microtubule polymerization [direct assay: PMID 18458159]

2. activity of Diaph3 [direct assay: PMID 18458159]
   is causally upstream of or within negative regulation of microtubule depolymerization [direct assay: PMID 18458159]

3. protein binding, enabled by Diaph3 [physical interaction: PMID 18458159]

4. protein binding, enabled by Apc [physical interaction: PMID 18458159]

5. protein binding, enabled by Mapre1 [physical interaction: PMID 18458159]

6. protein homodimerization activity, enabled by Diaph3 [mutant phenotype: PMID 18458159]

7. microtubule binding, enabled by Diaph3 [direct assay: PMID 18458159]
Other statements:
- Diaph3
- microtubule binding
- microtubule polymerization
- molecular_function
- negative regulation of microtubule depolymerization

Gene products: Apc, Diaph3, Mapre1